EC 1.5.99.12: cytokinin dehydrogenase (BRENDA) (part 2 of 4)

Schmulling, T.; Werner, T.; Riefler, M.; Krupkova, E.; Bartrina y Manns, I. Structure and function of cytokinin oxidase/dehydrogenase genes of maize, rice, Arabidopsis and other species (2003), J. Plant Res., 116, 241-252.
Organisms: Arabidopsis thaliana, Dendrobium hybrid cultivar, Dictyostelium discoideum, no activity in Physcomitrella patens, no activity in Pichia pastoris, no activity in Prochlorococcus marinus, no activity in Raphanus sativus, no activity in Saccharomyces cerevisiae, no activity in Synechocystis sp., no activity in Synechocystis sp. PCC 6803, Hordeum vulgare, Nicotiana tabacum, Phaseolus sp., Nostoc sp., Oryza sativa, Rhodococcus fascians, Zea mays
Names used: CKX [Nicotiana tabacum, Dictyostelium discoideum, Oryza sativa, Nostoc sp., Phaseolus sp., Hordeum vulgare, Dendrobium hybrid cultivar, Arabidopsis thaliana, Zea mays, Rhodococcus fascians]; cytokinin oxidase [Zea mays]; cytokinin oxidase/dehydrogenase [Nicotiana tabacum, Dictyostelium discoideum, Oryza sativa, Nostoc sp., Phaseolus sp., Hordeum vulgare, Dendrobium hybrid cultivar, Arabidopsis thaliana, Zea mays, Rhodococcus fascians]

Motyka, V.; Vankova, R.; Capkova, V.; Petrasek, J.; Kaminek, M.; Schmulling, T. Cytokinin-induced upregulation of cytokinin oxidase activity in tobacco includes changes in enzyme glycosylation and secretion (2003), Physiol. Plant., 117, 11-21.
Organisms: Nicotiana tabacum
Protein: cv. Wisconsin 38, wild-type, and transgenic tobacco conditionally overexpressing isopentenyltransferase IPT
Natural substrates and products: endogenous cytokinin levels after induction with N6-benzylaminopurine, overview, apoplastic enzyme degradation pathway
Substrates and products: N6-(DELTA2-isopentenyl)adenine + acceptor + H2O -> adenine + 3-methylbut-2-enal + reduced acceptor
Activators (+): cytokinin-induced up-regulation of enzyme activity, e.g. by N6-benzylaminopurine application on the plant leaf or callus surface leads to about 2.5fold increased activity after 4 h, overview
KM: enzyme activity dynamics in relation to glycosylation level; 0.001 mM for N6-(DELTA2-isopentenyl)adenine (transgenic plant cells conditionally overexpressing isopentenyltransferase, cell culture medium induced by tetracycline, pH 6.0, 37°C); 0.0015 mM for N6-(DELTA2-isopentenyl)adenine (transgenic plant cells conditionally overexpressing isopentenyltransferase, cell extract induced by tetracycline, pH 6.0, 37°C); 0.0017 mM for N6-(DELTA2-isopentenyl)adenine (transgenic plant cells conditionally overexpressing isopentenyltransferase, cell culture medium induced by N6-benzylaminopurine, pH 6.0, 37°C); 0.0022 mM for N6-(DELTA2-isopentenyl)adenine (transgenic plant cells conditionally overexpressing isopentenyltransferase, cell extract, pH 6.0, 37°C); 0.0023 mM for N6-(DELTA2-isopentenyl)adenine (transgenic plant cells conditionally overexpressing isopentenyltransferase, cell extract induced by N6-benzylaminopurine, pH 6.0, 37°C); 0.0025 mM for N6-(DELTA2-isopentenyl)adenine (transgenic plant cells conditionally overexpressing isopentenyltransferase, cell culture medium, pH 6.0, 37°C)
Specific activity: 0.0003 µmol/min/mg (transgenic plant conditionally overexpressing isopentenyltransferase, cell culture medium, not induced); 0.0003 µmol/min/mg (wild-type plant, cell extract and cell culture medium, not induced or tetracycline-treated cells); 0.0004 µmol/min/mg (transgenic plant conditionally overexpressing isopentenyltransferase, cell extract, not induced cells); 0.002 µmol/min/mg (wild-type plant and transgenic plant conditionally overexpressing isopentenyltransferase, cell extract, N6-benzylaminopurine-induced); 0.004 µmol/min/mg (transgenic plant conditionally overexpressing isopentenyltransferase, cell culture medium of N6-benzylaminopurine-induced cells); 0.005 µmol/min/mg (wild-type plant, cell culture medium of N6-benzylaminopurine-induced cells); 0.0065 µmol/min/mg (transgenic plant conditionally overexpressing isopentenyltransferase, cell culture medium of tetracycline-treated cells)
Source tissue: callus; cell suspension culture; leaf
Post-translational modification: glycoprotein (enzyme binds with moderate affinity to concanavalin A, glycosylation is influenced by cytokinins and has a regulatory role for the enzyme activity, glycosylation changes the enzyme secretion level)
Variants: construction of transgenic tobacco plants conditionally overexpressing isopentenyltransferase IPT, tetracycline-induced derepressing of the IPT transcription, results in enhanced cytokinin oxidase activity
pH optimum: 6 (secreted enzyme in cell culture medium); 8.5 (enzyme in cells)
Purification: partial from leaves and calli of wild-type and transgenic plants
Names used: CKX; cytokinin oxidase; see also EC 1.4.3.18

Galuszka, P.; Frebortova, J.; Luhova, L.; Bilyeu, K.D.; English, J.T.; Frebort, I. Tissue localization of cytokinin dehydrogenase in maize: possible involvement of quinone species generated from plant phenolics by other enzymatic systems in the catalytic reaction (2005), Plant Cell Physiol., 46, 716-728.
Organisms: Zea mays, Zea mays ZmCKX1
Protein: CKX1 (Q9T0N8) (ZmCKX1) [Zea mays, Zea mays ZmCKX1]
Natural substrates and products: enzyme expression is co-localized with laccase, enzyme activity probably is associated with plant phenolic oxidation [Zea mays, Zea mays ZmCKX1]; N6-(DELTA2-isopentenyl)adenine + FAD + H2O -> adenine + 3-methylbut-2-enal + FADH2 [Zea mays, Zea mays ZmCKX1]; N6-(DELTA2-isopentenyl)adenosine + FAD + H2O -> adenosine + 3-methylbut-2-enal + FADH2 [Zea mays, Zea mays ZmCKX1]
Substrates and products: specificity for electron acceptors, overview [Zea mays, Zea mays ZmCKX1]; N6-(DELTA2-isopentenyl)adenine + 2,6-dichlorophenolindophenol + H2O -> adenine + 3-methylbut-2-enal + reduced 2,6-dichlorophenolindophenol (artificial electron acceptor) [Zea mays, Zea mays ZmCKX1]; N6-(DELTA2-isopentenyl)adenine + 4-methylcatechol + H2O -> adenine + 3-methylbut-2-enal + reduced 4-methylcatechol [Zea mays]; N6-(DELTA2-isopentenyl)adenine + acetosyringone + H2O -> adenine + 3-methylbut-2-enal + reduced acetosyringone [Zea mays]; N6-(DELTA2-isopentenyl)adenine + guaiacol + H2O -> adenine + 3-methylbut-2-enal + reduced guaiacol [Zea mays]; N6-(DELTA2-isopentenyl)adenosine + 2,6-dichlorophenolindophenol + H2O -> adenosine + 3-methylbut-2-enal + reduced 2,6-dichlorophenolindophenol (artificial electron acceptor) [Zea mays]; N6-(DELTA2-isopentenyl)adenosine + 4-methylcatechol + H2O -> adenosine + 3-methylbut-2-enal + reduced 4-methylcatechol [Zea mays]; N6-(DELTA2-isopentenyl)adenosine + acetosyringone + H2O -> adenosine + 3-methylbut-2-enal + reduced acetosyringone [Zea mays]; N6-(DELTA2-isopentenyl)adenosine + guaiacol + H2O -> adenosine + 3-methylbut-2-enal + reduced guaiacol [Zea mays]
Cofactors: FAD [Zea mays]
Specific activity: activity in diverse tissues at pH 6.0 and pH 8.0, overview [Zea mays]
Localisation: apoplast [Zea mays]
Source tissue: aleurone layer (of kernels, most abundant in) [Zea mays]; kernel (most abundant in) [Zea mays]; tissue localization analysis [Zea mays]; phloem (of shoots, most abundant in) [Zea mays]; seedling (phloem exudate) [Zea mays]; shoot (most abundant in) [Zea mays]
pH optimum: activity in diverse tissues at pH 6.0 and pH 8.0, overview [Zea mays]; 7.2 (assay at) [Zea mays]
Names used: CKX [Zea mays]

Laskey, J.G.; Patterson, P.; Bilyeu, K.; Morris, R.O. Rate enhancement of cytokinin oxidase/dehydrogenase using 2,6-dichlorophenolindophenol as an electron acceptor (2003), Plant Growth Regul., 40, 189-196.
Organisms: Zea mays
Natural substrates and products: N6-dimethylallyladenine + FAD + H2O -> adenine + 3-methylbut-2-enal + FADH2
Substrates and products: N6-dimethylallyladenine + 2,6-dichlorophenolindophenol -> adenine + 3-methylbut-2-enal + reduced 2,6-dichlorophenolindophenol (i.e. isopentenyladenine, reaction via an imine intermediate); N6-dimethylallyladenine + FAD + H2O2 -> adenine + 3-methylbut-2-enal + FADH2 + O2 (i.e. isopentenyladenine); zeatin + 2,6-dichlorophenolindophenol -> ? + reduced 2,6-dichlorophenolindophenol
Cofactors: 2,6-dichlorophenolindophenol (in vitro 4000fold faster reaction than with the native acceptor); FAD
Specific activity: assay development and optimization with 2,6-dichlorophenolindophenol as electron acceptor
pH optimum: 7 (assay at)
Temperature optimum: 22 °C (assay at room temperature)
Cloning: functional expression in Pichia pastoris
Purification: partially, recombinant enzyme from Pichia pastoris
Names used: cytokinin oxidase/dehydrogenase; ZmCKX1

Vaseva-Gemisheva, I.; Lee, D.; Alexieva, V.; Karanov, E. Cytokinin oxidase/dehydrogenase in Pisum sativum plants during vegetative development. Influence of UV-B irradiation and high temperature on enzymatic activity (2004), Plant Growth Regul., 42, 1-5.
Organisms: Pisum sativum
Protein: cv. Scinado and cv. Manuela
Natural substrates and products: enzyme expression changes differently due to stress response in the 2 pea cultivars
Activators (+): elevated temperature around 35°C increases enzyme activity
Inhibitors (-): UV-B irradiation reduces enzyme activity
Specific activity: specific activity in roots and leaves at different UV-B irradiation and temperatures levels, overview
Source tissue: leaf; enzyme activity during vegetative development of plants; root (major enzyme activity)
Names used: CKX; cytokinin oxidase/dehydrogenase; enzyme belongs to the CKX gene family

Blagoeva, E.; Dobrev, P.I.; Malbeck, J.; Motyka, V.; Gaudinova, A.; Vankova, R. Effect of exogenous cytokinins, auxins and adenine on cytokinin N-glucosylation and cytokinin oxidase/dehydrogenase activity in de-rooted radish seedlings (2004), Plant Growth Regul., 44, 15-23.
Organisms: Raphanus sativus
Protein: radish, cv. Rampouch
Natural substrates and products: effects of exogenously applied auxins on cytokinin levels in seedlings, overview, exogenously applied cytokinins increase the glycosylation level of endogenous cytokinins, overview
Substrates and products: N6-benzyladenine + FAD + H2O => adenine + ? + FADH2; N6-isopentenyladenine + FAD + H2O => adenine + 3-methylbut-2-enal + FADH2; trans-zeatin + FAD + H2O => ? + FADH2
Cofactors: FAD
Inhibitors (-): 2,4-Dichlorophenoxyacetic acid (inhibits the enzyme by up to 31%); adenine (slight product inhibition); alpha-naphthaleneacetic acid (inhibits the enzyme by up to 54%); N6-benzyladenine (strongly stimulates enzyme activity by up to 180%); trans-zeatin (enhances enzyme activity by 35%)
Source tissue: seedling (de-rooted)
pH optimum: 8.5 (assay at)
Names used: CKX; cytokinin oxidase/dehydrogenase

Popelkova, H.; Fraaije, M.W.; Novak, O.; Frebortova, J.; Bilyeu, K.D.; Frebort, I. Kinetic and chemical analyses of the cytokinin dehydrogenase-catalysed reaction: correlations with the crystal structure (2006), Biochem. J., 398, 113-124.
Organisms: Zea mays
Substrates and products: kinetin + FAD -> 2-furaldehyde + adenine + FADH2; N-methyl-isopentenyladenine + FAD -> ?; N6-(2-isopentenyl)adenine + FAD -> adenine + 3-methylbut-2-enal + FADH2 (formation of a binary enzyme-product complex between the cytokinin imine and the reduced enzyme. The binary complex of the reduced enzyme and imine product intermediate decays relatively slowly to form an unbound product, cytokinin imine, which accumulates in the reaction mixture); p-topolin + FAD -> ?; trans-zeatin + FAD + H2O -> adenine + ? + FADH2
kcat: 0.13 s-1 for N-methyl-isopentenyladenine (pH 6.5, 25°C); 0.23 s-1 for p-topolin (pH 6.5, 25°C); 1.9 s-1 for kinetin (pH 6.5, 25°C); 40 s-1 for N6-(2-isopentenyl)adenine (pH 6.5, 25°C)

Kopecny, D.; Pethe, C.; Sebela, M.; Houba-Herin, N.; Madzak, C.; Majira, A.; Laloue, M. High-level expression and characterization of Zea mays cytokinin oxidase/dehydrogenase in Yarrowia lipolytica (2005), Biochimie, 87, 1011-1022.
Organisms: Zea mays
Protein: CKX1 (Q9T0N8)
Substrates and products: N6-isopentenyladenine + 2,6-dichlorophenolindophenol -> adenine + 3-methyl-2-butenal + reduced 2,6-dichlorophenolindophenol; N6-isopentenyladenosine + 2,6-dichlorophenolindophenol -> 3-methylbut-2-enal + adenosine + reduced 2,6-dichlorophenolindophenol; zeatin + 2,6-dichlorophenolindophenol -> 4-hydroxy-3-methylbut-2-enal + adenine + reduced 2,6-dichlorophenolindophenol; zeatin riboside + 2,6-dichlorophenolindophenol -> ? + reduced 2,6-dichlorophenolindophenol
Cofactors: FAD
KM: 0.0011 mM for N6-isopentenyladenine (30°C, pH 7.4); 0.009 mM for zeatin (30°C, pH 7.4); 0.012 mM for N6-isopentenyladenosine (30°C, pH 7.4); 0.063 mM for zeatin riboside (30°C, pH 7.4)
kcat: 21 s-1 for zeatin riboside (30°C, pH 7.4); 62 s-1 for N6-isopentenyladenosine (30°C, pH 7.4); 128 s-1 for N6-isopentenyladenine (30°C, pH 7.4); 135 s-1 for zeatin (30°C, pH 7.4)
Specific activity: 62.4 µmol/min/mg
Post-translational modification: glycoprotein (contains 22% neutral sugars)
Subunits: monomer (1 * 5600, deglycosylated enzyme, SDS-PAGE)
Molecular weight: 5600 Da (1 * 5600, deglycosylated enzyme, SDS-PAGE); 64000 Da (gel filtration, MALDI-MS)
pH optimum: 7 (reaction withz zeatin derivatives); 7.2 (reaction with N6-(2-isopentenyl)adenine derivatives)
pI: 5.9 (calculated from sequence); 6.25 (chromatofocusing)
Thermal stability: 55 °C (T50 for 30 min incubation)
Cloning: high-level expression of cytokinin oxidase/dehydrogenase in Yarrowia lipolytica
Names used: cytokinin oxidase/dehydrogenase; ZmCKO1

Novakova, M.; Motyka, V.; Dobrev, P.I.; Malbeck, J.; Gaudinova, A.; Vankova, R. Diurnal variation of cytokinin, auxin and abscisic acid levels in tobacco leaves (2005), J. Exp. Bot., 56, 2877-2883.
Organisms: Nicotiana tabacum
Protein: L. cv. Wisconsin 38
Substrates and products: isopentenyladenine + 2,6-dichlorophenolindophenol -> adenine + 3-methylbut-2-enal + reduced 2,6-dichlorophenolindophenol; zeatin + 2,6-dichlorophenolindophenol -> ? + reduced 2,6-dichlorophenolindophenol
Source tissue: leaf (diurnal variation. Maximal activity 3 h after the dark-light transition and during the diminishing of the midday cytokinin peak)
Names used: cytokinin oxidase/dehydrogenase

Gaudinova, A.; Dobrev, P.I.; Solcova, B.; Novak, O.; Strnad, M.; Friedecky, D.; Motyka, V. The involvement of cytokinin oxidase/dehydrogenase and zeatin reductase in regulation of cytokinin levels in pea (Pisum sativum L.) leaves (2005), J. Plant Growth Regul., 24, 188-200.
Organisms: Pisum sativum
Protein: L. cv. Gotik
Natural substrates and products: involvement of cytokinin oxidase/dehydrogenase in regulation of cytokinin levels in leaves
Substrates and products: dihydrozeatin + electron acceptor -> ?; N6-benzyladenine + electron acceptor -> ?; N6-isopentenyladenine + electron acceptor -> adenine + 3-methyl-2-butenal + reduced electron acceptor; zeatin + electron acceptor -> 4-hydroxy-3-methylbut-2-enal + adenine + reduced electron acceptor
Source tissue: leaf (involvement of cytokinin oxidase/dehydrogenase in regulation of cytokinin levels in leaves); root; stem
pH optimum: 8.5
pH range: 6-10 (pH 6.0: about 45% of maximal activity, pH 10.0: aout 55% of maximal activity)
Names used: cytokinin oxidase/dehydrogenase

Sriskandarajah, S.; Prinsen, E.; Motyka, V.; Dobrev, P.I.; Serek, M. Regenerative capacity of cacti Schlumbergera and Rhipsalidopsis in relation to endogenous phytohormones, cytokinin oxidase/dehydrogenase, and peroxidase activities (2006), J. Plant Growth Regul., 25, 79-88.
Organisms: Rhipsalidopsis sp., Schlumbergera sp.
Source tissue: callus (activity increases during subculturing) [Rhipsalidopsis sp., Schlumbergera sp.]; leaf (greenhouse-grown, enzyme activity increases during subculturing) [Rhipsalidopsis sp., Schlumbergera sp.]
Names used: cytokinin oxidase/dehydrogenase [Rhipsalidopsis sp., Schlumbergera sp.]

Suttle, J.C.; Mornet, R. Mechanism-based irreversible inhibitors of cytokinin dehydrogenase (2005), J. Plant Physiol., 162, 1189-1196.
Organisms: Solanum tuberosum
Substrates and products: N6-(2-isopentenyl)adenine + 2,6-dichlorophenolindophenol -> adenine + 3-methylbut-2-enal + reduced 2,6-dichlorophenolindophenol; N6-(2-isopentenyl)adenose + 2,6-dichlorophenolindophenol -> adenosine + 3-methylbut-2-enal + reduced 2,6-dichlorophenolindophenol; zeatin + 2,6-dichlorophenolindophenol -> ? + reduced 2,6-dichlorophenolindophenol
Inhibitors (-): N6-but-2,3-dienyl-aminopurine (mechanism-based irreversible (suicide) inhibitor. IC50: 0.02 mM with N6-(2-isopentenyl)adenine as substrate, 0.0004 mM with N6-(2-isopentenyl)adenosine as substrate and less than 0.0001 mM with zeatin as substrate); N6-pent-2,3-dienyl aminopurine (10%, 52%, and 86% inhibition at concentrations of 0.001 mM, 0.01 mM and 0.1 mM)
IC50: 0.02-2 mM for N6-but-2,3-dienyl-aminopurine (mechanism-based irreversible (suicide) inhibitor. IC50: 0.02 mM with N6-(2-isopentenyl)adenine as substrate, 0.0004 mM with N6-(2-isopentenyl)adenosine as substrate and less than 0.0001 mM with zeatin as substrate)
Source tissue: kernel
Names used: CKX

Ashikari, M.; Sakakibara, H.; Lin, S.; Yamamoto, T.; Takashi, T.; Nishimura, A.; Angeles, E.R.; Qian, Q.; Kitano, H.; Matsuoka, M. Cytokinin oxidase regulates rice grain production (2005), Science, 309, 741-745.
Organisms: Oryza sativa
Natural substrates and products: reduced expression of OsCKX2 causes cytokinin accumulation in inflorescence meristems and increases the number of reproductive organs, resulting in enhanced grain yield
Application: agriculture (reduced expression of OsCKX2 causes cytokinin accumulation in inflorescence meristems and increases the number of reproductive organs, resulting in enhanced grain yield. Quantitative trait loci pyramiding to combine loci for grain number and plant heigh in the same genetic background generates lines exhibiting both beneficial traits. The results provide a strategy for tailormade crop improvement)
Names used: OsCKX2

Ananieva, K.I.; Stirk, W.A.; Kaminek, M.; van Staden, J. Some biochemical properties of cytokinin oxidase/dehydrogenase in Cucurbita pepo L. (zucchini) leaves (2005), South Afr. J. Bot., 71, 253-256.
Organisms: Cucurbita pepo
Source tissue: leaf
pH optimum: 7-7.5
Purification: partial
Names used: cytokinin oxidase/dehydrogenase

Valdes, A.E.; Galuszka, P.; Fernandez, B.; Centeno, M.L.; Frebort, I. Developmental stage as a possible factor affecting cytokinin content and cytokinin dehydrogenase activity in Pinus sylvestris (2007), Biol. Plant., 51, 193-197.
Organisms: Pinus sylvestris
Protein: highest activity in one year old plants
Natural substrates and products: irreversible oxidative cleavage of the N6-side chain of cytokinins, products are adenine and side-chain derived aldehyde
Substrates and products: no activity with zeatin, zeatin riboside, or N6-(2-hydroxybenzyl)adenine; N6-(2-isopentenyl)adenine + 2,3-dimethoxy-5-methyl-p-benzoquinone -> ?; N6-(2-isopentenyl)adenine + 2,6-dichlorophenol indophenol -> ? (very effective electron acceptor); N6-(2-isopentenyl)adenine 9-riboside + 2,3-dimethoxy-5-methyl-p-benzoquinone -> ?
Cofactors: FAD
Names used: CKX

Todorova, D.; Vaseva, I.; Malbeck, J.; Travnickova, A.; Machackova, I.; Karanov, E. Cytokinin oxidase/dehydrogenase activity as a tool in gibberellic acid/cytokinin cross talk (2007), Biol. Plant., 51, 579-583.
Organisms: Pisum sativum
Protein: CKX1 (A0MQ40) (L. cv. Scinado and cv. Manuela, cv. Scinado normally requires shorter growing period than cv. Manuela)
Natural substrates and products: irreversible oxidative cleavage of the N6-side chain of cytokinins, products are adenine and side-chain derived aldehyde, results suggest that CKX is responsible for the changes in endogenous cytokinin pool in gibberellic acid-treated plants and most probably this enzyme represents an important link in gibberellic acid/cytokinin cross talk
Substrates and products: N6-isopentenyladenine + CuCl2 -> adenine + 3-methyl-2-butenal + reduced electron acceptor
Cofactors: FAD
Activators (+): cultivation in the presence of gibberillic acid increases enzyme activity in leaves of cv. Scinado
Inhibitors (-): cultivation in the presence of gibberillic acid reduces enzyme activity in leaves of cv. Manuela
Source tissue: leaf (lower CK content and higher enzymatic activity in cv. Manuela leaves compared with cv. Scinado); root (cv. Manuela has a higher endogenous cytokinin content and slightly lower enzyme activity than cv. Scinado)
Names used: CKX; cytokinin oxidase/dehydrogenase

Frebortova, J.; Galuszka, P.; Werner, T.; Schmulling, T.; Frebort, I. Functional expression and purification of cytokinin dehydrogenase from Arabidopsis thaliana (AtCKX2) in Saccharomyces cerevisiae (2007), Biol. Plant., 51, 673-682.
Organisms: Arabidopsis thaliana
Natural substrates and products: irreversible oxidative cleavage of the N6-side chain of cytokinins, products are adenine and side-chain derived aldehyde
Substrates and products: kinetin + 2,3-dimethoxy-5-methyl-p-benzoquinone -> ? (low activity); m-topolin + 2,3-dimethoxy-5-methyl-p-benzoquinone -> ? (very low activity); AtCKX2 prefers p-quinones and 2,6-dichlorophenol indophenol as electron acceptors, low reactivity with oxygen; no activity with dihydrozeatin; no activity with vitamin K1 as electron acceptor; N6-(2-isopentenyl)adenine + 1,4-naphthoquinone -> ? (very effective electron acceptor); N6-(2-isopentenyl)adenine + 2,3-dimethoxy-5-methyl-p-benzoquinone -> ?; N6-(2-isopentenyl)adenine + 2,6-dichlorophenol indophenol -> ? (very effective electron acceptor); N6-(2-isopentenyl)adenine + CuCl2 -> ? (low activity); N6-(2-isopentenyl)adenine + duroquinone -> ? (low activity); N6-(2-isopentenyl)adenine + O2 -> ? (low activity); N6-(2-isopentenyl)adenine + potassium ferricyanide -> ? (low activity); N6-(2-isopentenyl)adenine + vitamin K3 -> ? (low activity); N6-(2-isopentenyl)adenine 9-glucoside + 2,3-dimethoxy-5-methyl-p-benzoquinone -> ? (low activity); N6-(2-isopentenyl)adenine 9-riboside + 2,3-dimethoxy-5-methyl-p-benzoquinone -> ?; N6-(2-isopentenyl)adenine 9-riboside-5'-monophosphate + 2,3-dimethoxy-5-methyl-p-benzoquinone -> ? (low activity); N6-methyl-isopentenyladenine + 2,3-dimethoxy-5-methyl-p-benzoquinone -> ? (very low activity); o-topolin + 2,3-dimethoxy-5-methyl-p-benzoquinone -> ? (very low activity); p-topolin + 2,3-dimethoxy-5-methyl-p-benzoquinone -> ? (very low activity); trans-zeatin + 2,3-dimethoxy-5-methyl-p-benzoquinone -> ? (very effective substrate); trans-zeatin 9-glucoside + 2,3-dimethoxy-5-methyl-p-benzoquinone -> ? (low activity); trans-zeatin 9-riboside + 2,3-dimethoxy-5-methyl-p-benzoquinone -> ? (very effective substrate)
Cofactors: FAD
KM: 0.0015 mM for N6-(2-isopentenyl)adenine (with 2,3-dimethoxy-5-methyl-p-benzoquinone, pH 7.0, 37°C)
kcat: 5.4 s-1 for N6-(2-isopentenyl)adenine (with 2,3-dimethoxy-5-methyl-p-benzoquinone, pH 7.0, 37°C)
Specific activity: specific activities given for all possible reactant pairs; 0.0052 µmol/min/mg (N6-(2-isopentenyl)adenine + 2,3-dimethoxy-5-methyl-p-benzoquinone, pH 7.0, 37°C)
Post-translational modification: glycoprotein (three N-glycosylation sites, glycosylation of the enzyme can explain the difference between theoretical and experimental weight)
Subunits: x * 61000, SDS-PAGE, weak bands also at 75000 Da and100000 Da, x * 53300, calculated from the deduced amino acid sequence
Molecular weight: 53300 Da (x * 61000, SDS-PAGE, weak bands also at 75000 Da and100000 Da, x * 53300, calculated from the deduced amino acid sequence); 61000 Da (x * 61000, SDS-PAGE, weak bands also at 75000 Da and100000 Da, x * 53300, calculated from the deduced amino acid sequence)
pH optimum: 7-7.5 (with 2,3-dimethoxy-5-methyl-p-benzoquinone); 8 (with 2,6-dichlorophenol indophenol)
Cloning: expressed as extracellular protein in Saccharomyces cerevisae
Purification: recombinant protein from culture medium
Names used: AtCKX2 (seven distinct genes AtCKX1 to AtCKX7, AtCKX2 is subject of the study); CKX

Carabelli, M.; Possenti, M.; Sessa, G.; Ciolfi, A.; Sassi, M.; Morelli, G.; Ruberti, I. Canopy shade causes a rapid and transient arrest in leaf development through auxin-induced cytokinin oxidase activity (2007), Genes Dev., 21, 1863-1868.
Organisms: Arabidopsis thaliana
Natural substrates and products: additional information; comment, then products: irreversible oxidative cleavage of the N6-side chain of cytokinins, products are adenine and side-chain derived aldehyde, by controlling the cytokinin level enzyme controls proliferation and differentiation of plant cells (not stated)
Substrates and products: irreversible oxidative cleavage of the N6-side chain of cytokinins, products are adenine and side-chain derived aldehyde, by controlling the cytokinin level enzyme controls proliferation and differentiation of plant cells; products: (not stated)
Cofactors: FAD
Activators (+): auxin treatment induces AtCKX6 gene and increases enzyme level
Source tissue: cotyledon; leaf young leaf; root
Names used: AtCKX6; CKX
Organism: L., Heynh. variety Columbia

Kopecny, D.; Sebela, M.; Briozzo, P.; Spichal, L.; Houba-Herin, N.; Masek, V.; Joly, N.; Madzak, C.; Anzenbacher, P.; Laloue, M. Mechanism-based inhibitors of cytokinin oxidase/dehydrogenase attack FAD cofactor (2008), J. Mol. Biol., 380, 886-899.
Organisms: Zea mays
Protein: CKX1 (Q9T0N8)
Natural substrates and products: irreversible oxidative cleavage of the N6-side chain of cytokinins, products are adenine and side-chain derived aldehyde, important for the regulation of early development of the plant embryo
Substrates and products: N6-(2-butynyl)adenine + 2,6-dichlorophenol indophenol -> ? (very effective electron acceptor); N6-(2-isopentenyl)adenine + 2,6-dichlorophenol indophenol -> ? (very effective electron acceptor); N6-(2-isopentenyl)adenosine + 2,6-dichlorophenol indophenol -> ? (very effective electron acceptor); N6-(4-hydroxy-2-butynyl)adenine + 2,6-dichlorophenol indophenol -> ? (very effective electron acceptor)
Cofactors: FAD
Inhibitors (-): N6-(2-bromo-2-isopentenyl)adenine (weak inhibition); N6-(2-butynyl)adenine (irreversible inhibition); N6-(4-hydroxy-2-butynyl)adenine (irreversible inhibition); N6-(buta-2,3-dienyl)adenine (strong irreversible mechanism based inhibition); N6-(penta-2,3-dienyl)adenine (strong irreversible mechanism based inhibition)
Ki: 0.01 mM for N6-(buta-2,3-dienyl)adenine; 0.026 mM for N6-(penta-2,3-dienyl)adenine
KM: 0.0011 mM for N6-(2-isopentenyl)adenine (37°C); 0.092 mM for N6-(2-butynyl)adenine (37°C); 0.38 mM for N6-(4-hydroxy-2-butynyl)adenine (37°C)
Source tissue: embryo (strong expression in kernel)
Post-translational modification: glycoprotein
Subunits: monomer (1 * 69865, MALDI-TOF MS, crystal structure analysis)
Molecular weight: 69865 Da (1 * 69865, MALDI-TOF MS, crystal structure analysis)
Crystal structure: hanging-drop vapor-diffusion method in the presence of N6-(buta-2,3-dienyl)adenine or N6-(penta-2,3-dienyl)adenine
Names used: CKX; cytokinin oxidase/dehydrogenase; ZmCKO1

Held, M.; Pepper, A.N.; Bozdarov, J.; Smith, M.D.; Emery, R.J.; Guinel, F.C. The pea nodulation mutant R50 (sym16) displays altered activity and expression profiles for cytokinin dehydrogenase (2008), J. Plant Growth Regul., 27, 170-180.
Organisms: Pisum sativum
Protein: CKX1 (A0MQ40) (PsCKX1; L. cv. Sparkle, wild type and R50 carrying a recessive sym16 which is a pleiotropic mutant of pea which develops few, pale nodules and has pale young leaves, R50 has reduced CKX activity and increased cytokinin level compared with wild type, sequencing of DNA from both strains did not show any obvious mutations within the gene)
Natural substrates and products: irreversible oxidative cleavage of the N6-side chain of cytokinins, products are adenine and side-chain derived aldehyde
Substrates and products: N6-(2-isopentenyl)adenine + 2,6-dichlorophenol indophenol -> ?
Cofactors: FAD
Source tissue: flower; root (highest activity in root nodule, very low enzyme level in R50 mutant compared with wild type); shoot
Subunits: x * 57966, calculated from the deduced amino acid sequence
Molecular weight: 57966 Da (x * 57966, calculated from the deduced amino acid sequence)
Names used: CKX; PsCKX1; PsCKX2

Conrad, K.; Motyka, V.; Schlueter, T. Increase in activity, glycosylation and expression of cytokinin oxidase/dehydrogenase during the senescence of barley leaf segments in the dark (2007), Physiol. Plant., 130, 572-579.
Organisms: Hordeum vulgare
Protein: L., cv. Alexis
Natural substrates and products: irreversible oxidative cleavage of the N6-side chain of cytokinins, products are adenine and side-chain derived aldehyde
Substrates and products: N6-(2-isopentenyl)adenine + electron acceptor -> adenine + 3-methylbut-2-enal + reduced electron acceptor
Cofactors: FAD
Activators (+): dark-treatment results in high increase in CKX activity, addition of kinetin in dark-treated leaves results in high increase of CKX activity compared with dark-treated leaves without kinetin
Source tissue: leaf (first foliage leaves are cut of and kept in water in the darkness which results in a high increase in CKX activity)
Post-translational modification: glycoprotein (high increase in enzyme glycosylation rate during dark-treatment)
Names used: CKX; cytokinin oxidase/dehydrogenase; formerly EC 1.4.3.18

von Schwartzenberg, K.; Nunez, M.F.; Blaschke, H.; Dobrev, P.I.; Novak, O.; Motyka, V.; Strnad, M. Cytokinins in the bryophyte Physcomitrella patens: Analyses of activity, distribution, and cytokinin oxidase/dehydrogenase overexpression reveal the role of extracellular cytokinins (2007), Plant Physiol., 145, 786-800.
Organisms: Arabidopsis thaliana, Physcomitrium patens
Protein: CKX2 (Q9FUJ3) [Arabidopsis thaliana]; Hedw., wild type and transgenic cells expressing the AtCKX2 gene from Arabidopsis thaliana, expression of AtCKX2 results in a significant decrease of cytokinin level and morphological changes such as altered morphology of filaments, impaired budding, and loss of sexual reproductivity [Physcomitrium patens]
Natural substrates and products: irreversible oxidative cleavage of the N6-side chain of cytokinins, products are adenine and side-chain derived aldehyde [Physcomitrium patens, Arabidopsis thaliana]
Substrates and products: N6-(2-isopentenyl)adenine + CuCl2 -> ? [Physcomitrium patens, Arabidopsis thaliana]
Cofactors: FAD [Physcomitrium patens, Arabidopsis thaliana]
Cloning: expressed in Physcomitrella patens protoplasts, expression of the AtCKX2 gene results in an up to 27fold increase of activity compared with wild type Physcomitrella patens, expression of AtCKX2 results in a significant decrease of cytokinin level and morphological changes such as altered morphology of filaments, impaired budding, and loss of sexual reproductivity [Arabidopsis thaliana]
Names used: AtCKX2 [Arabidopsis thaliana]; CKX [Physcomitrium patens, Arabidopsis thaliana]; cytokinin oxidase/dehydrogenase [Physcomitrium patens, Arabidopsis thaliana]; formerly EC 1.4.3.18 [Physcomitrium patens, Arabidopsis thaliana]

Bae, E.; Bingman, C.A.; Bitto, E.; Aceti, D.J.; Phillips, G.N. Crystal structure of Arabidopsis thaliana cytokinin dehydrogenase (2007), Proteins, 70, 303-306.
Organisms: Arabidopsis thaliana
Protein: CKX7 (Q9FUJ1)
Reaction and mechanism: N6-dimethylallyladenine + acceptor + H2O = adenine + 3-methylbut-2-enal + reduced acceptor (Asp162 and Glu275 involved in substrate binding)
Natural substrates and products: irreversible oxidative cleavage of the N6-side chain of cytokinins, products are adenine and side-chain derived aldehyde
Cofactors: FAD
Subunits: monomer (crystal structure analysis)
Crystal structure: sitting-drop vapor diffusion method
Purification: recombinant protein
Names used: AtCKX7; CKX

Zatloukal, M.; Gemrotova, M.; Dolezal, K.; Havlicek, L.; Spichal, L.; Strnad, M. Novel potent inhibitors of A. thaliana cytokinin oxidase/dehydrogenase (2008), Bioorg. Med. Chem., 16, 9268-9275.
Organisms: Arabidopsis thaliana
Inhibitors (-): 2-amino-6-(3-methoxyanilino)purine; 2-chloro-6-(2-hydroxyanilino)purine; 2-chloro-6-(2-methoxyanilino)purine; 2-chloro-6-(3-chloroanilino)purine; 2-chloro-6-(3-fluoroanilino)purine; 2-chloro-6-(3-hydroxyanilino)purine; 2-chloro-6-(3-methoxyanilino)-9-isopropylpurine; 2-chloro-6-(3-methoxyanilino)-9-methylpurine; 2-chloro-6-(3-methoxyanilino)purine; 2-chloro-6-(4-chloroanilino)purine; 2-chloro-6-(4-fluoroanilino)purine; 2-chloro-6-(4-hydroxyanilino)purine; 2-chloro-6-(4-methoxyanilino)purine; 2-chloro-6-anilinopurine; 2-fluoro-6-(3-methoxyanilino)purine; 2-methylthio-6-(3-methoxyanilino)purine; 2-nitro-6-(3-methoxyanilino)purine; 6-(3-methoxyanilino)purine; thidiazuron
IC50: IC50-values above 0.1 mM for 2-chloro-6-(2-hydroxyanilino)purine, 2-chloro-6-(4-hydroxyanilino)purine, 2-chloro-6-(2-methoxyanilino)purine, 2-chloro-6-(4-methoxyanilino)purine, 2-methylthio-6-(3-methoxyanilino)purine and 2-chloro-6-(3-methoxyanilino)-9-isopropylpurine, no inhibition observed for 6-anilinopurine and trans-zeatin; 0.001 mM for 2-fluoro-6-(3-methoxyanilino)purine; 0.0019 mM for 2-chloro-6-(3-methoxyanilino)purine; 0.00375 mM for 2-chloro-6-(3-hydroxyanilino)purine; 0.0039 mM for 2-chloro-6-(3-chloroanilino)purine; 0.0075 mM for 2-chloro-6-(3-fluoroanilino)purine; 0.0124 mM for 6-(3-methoxyanilino)purine; 0.014 mM for 2-nitro-6-(3-methoxyanilino)purine; 0.0254 mM for 2-chloro-6-(4-chloroanilino)purine; 0.027 mM for 2-amino-6-(3-methoxyanilino)purine; 0.029 mM for thidiazuron; 0.05 mM for 2-chloro-6-(4-fluoroanilino)purine; 0.061 mM for 2-chloro-6-(3-methoxyanilino)-9-methylpurine; 0.08 mM for 2-chloro-6-anilinopurine
Cloning: heterologously expressed in Saccharomyces cerevisiae
Names used: cytokinin oxidase/dehydrogenase